Caption: Pathways and genes of modified tetrapyrrole biosynthesis. (A) Outline syntheses of modified tetrapyrroles highlighting key intermediates along the branched pathway. Known reaction sequences are shown in black whereas those not yet elucidated are highlighted in magenta. (B) The known transformation of uroporphyrinogen III into siroheme and heme is shown. The numbering system for the tetrapyrrole macrocycle is highlighted on uroporphyrinogen III. (C) Precorrin-2 as the template for both d1 heme and heme synthesis is shown, with the latter derived via the alternative heme pathway. In both cases the two methyl groups at C2 and C7, highlighted in red, are derived from AdoMet. The enzymes involved in the transformation of precorrin-2 into d1 heme (Nir enzymes) and heme (Ahb enzymes) are shown. (D) The similarity between some of the Nir proteins implicated in d1synthesis and proteins found in sulfate-reducing bacteria and Archaea thought to be associated with the Ahb pathway are indicated by black arrows.
Paper: Molecular hijacking of siroheme for the synthesis of heme and d1 heme. Shilpa Bali, et al. Proc Natl Acad Sci U S A. 2011 Nov 8;108(45):18260-18265. PMC3215036, F1
Pathway figure: Pathways and genes of modified tetrapyrrole biosynthesis
